Air Pollutants (part 45 of 49)
Mus musculus, Comparative Toxicogenomics Database, MeSH D000393

- [Air Pollutants results in increased abundance of [Ozone co-treated with Soot]] which results in increased expression of TSSC4 mRNA (PMID 34911549)
- [Air Pollutants results in increased abundance of Particulate Matter] which results in decreased expression of TSSK2 mRNA (PMID 29883952)
- [Air Pollutants results in increased abundance of Particulate Matter] which results in decreased expression of TSSK4 mRNA (PMID 32579111)
- [Air Pollutants results in increased abundance of Ozone] which results in decreased expression of TSTD1 mRNA (PMID 34911549)
- [Air Pollutants results in increased abundance of Particulate Matter] which results in decreased expression of TSTD1 mRNA (PMID 32579111)
- [Air Pollutants results in increased abundance of Particulate Matter] which results in increased expression of TTBK1 mRNA (PMID 32579111)
- [Air Pollutants results in increased abundance of [Ozone co-treated with Soot]] which results in decreased expression of TTBK2 mRNA (PMID 34911549)
- [Air Pollutants results in increased abundance of [Ozone co-treated with Soot]] which results in decreased expression of TTC14 mRNA (PMID 34911549)
- [Air Pollutants results in increased abundance of Particulate Matter] which results in increased expression of TTC17 mRNA (PMID 32579111)
- [Air Pollutants results in increased abundance of Soot] which results in decreased expression of TTC19 mRNA (PMID 34911549)
- [Air Pollutants results in increased abundance of [Ozone co-treated with Soot]] which results in increased expression of TTC22 mRNA (PMID 34911549)
- [Air Pollutants results in increased abundance of [Ozone co-treated with Soot]] which results in decreased expression of TTC28 mRNA (PMID 34911549)
- [Air Pollutants results in increased abundance of Ozone] which results in decreased expression of TTC28 mRNA (PMID 34911549)
- [Air Pollutants results in increased abundance of [Ozone co-treated with Soot]] which results in increased expression of TTC32 mRNA (PMID 34911549)
- [Air Pollutants results in increased abundance of [Ozone co-treated with Soot]] which results in increased expression of TTC36 mRNA (PMID 34911549)
- [Air Pollutants results in increased abundance of [Ozone co-treated with Soot]] which results in increased expression of TTC39D mRNA (PMID 34911549)
- [Air Pollutants results in increased abundance of Ozone] which results in increased expression of TTC39D mRNA (PMID 34911549)
- [Air Pollutants results in increased abundance of Particulate Matter] which results in increased expression of TTC7B mRNA (PMID 32579111)
- [Air Pollutants results in increased abundance of [Ozone co-treated with Soot]] which results in increased expression of TTC9 mRNA (PMID 34911549)
- [Air Pollutants results in increased abundance of [Ozone co-treated with Soot]] which results in increased expression of TTF2 mRNA (PMID 34911549)
- [Air Pollutants results in increased abundance of Ozone] which results in increased expression of TTF2 mRNA (PMID 34911549)
- [Air Pollutants results in increased abundance of [Ozone co-treated with Soot]] which results in increased expression of TTK mRNA (PMID 34911549)
- [Air Pollutants results in increased abundance of Ozone] which results in increased expression of TTK mRNA (PMID 27106289, 34911549)
- [Air Pollutants results in increased abundance of Particulate Matter] which results in decreased expression of TTK mRNA (PMID 36008994)
- [Air Pollutants results in increased abundance of [Ozone co-treated with Soot]] which results in increased expression of TTLL12 mRNA (PMID 34911549)
- [Air Pollutants results in increased abundance of Ozone] which results in increased expression of TTLL12 mRNA (PMID 34911549)
- [Air Pollutants results in increased abundance of Particulate Matter] which results in increased expression of TTLL12 mRNA (PMID 32579111)
- [Air Pollutants results in increased abundance of Ozone] which results in decreased expression of TTLL6 mRNA (PMID 27106289)
- [Air Pollutants results in increased abundance of Ozone] which results in decreased expression of TTYH1 mRNA (PMID 27106289)
- [Air Pollutants results in increased abundance of Ozone] which results in increased expression of TTYH1 mRNA (PMID 27106289)
- [Air Pollutants results in increased abundance of Particulate Matter] which results in increased expression of TTYH3 mRNA (PMID 32579111)
- [Air Pollutants results in increased abundance of Particulate Matter] which results in increased expression of TUBA1A mRNA (PMID 34356074)
- [Air Pollutants results in increased abundance of [Ozone co-treated with Soot]] which results in increased expression of TUBA1B mRNA (PMID 34911549)
- [Air Pollutants results in increased abundance of [Ozone co-treated with Soot]] which results in increased expression of TUBA1C mRNA (PMID 34911549)
- [Air Pollutants results in increased abundance of Particulate Matter] which results in increased expression of TUBA4A mRNA (PMID 32780721)
- [Air Pollutants results in increased abundance of [Ozone co-treated with Soot]] which results in decreased expression of TUBB1 mRNA (PMID 34911549)
- [Air Pollutants results in increased abundance of Ozone] which results in decreased expression of TUBB1 mRNA (PMID 34911549)
- [Air Pollutants results in increased abundance of Soot] which results in increased expression of TUBB1 mRNA (PMID 34911549)
- [Air Pollutants results in increased abundance of Particulate Matter] which results in decreased expression of TUBB2A mRNA (PMID 32780721)
- [Air Pollutants results in increased abundance of [Ozone co-treated with Soot]] which results in increased expression of TUBB3 mRNA (PMID 34911549)
- [Air Pollutants results in increased abundance of Ozone] which results in increased expression of TUBB3 mRNA (PMID 34911549)
- [Air Pollutants results in increased abundance of [Ozone co-treated with Soot]] which results in decreased expression of TUBB4A mRNA (PMID 34911549)
- [Air Pollutants results in increased abundance of Ozone] which results in decreased expression of TUBB4A mRNA (PMID 34911549)
- [Air Pollutants results in increased abundance of Particulate Matter] which results in increased expression of TUBB4A mRNA (PMID 32579111)
- [Air Pollutants results in increased abundance of [Ozone co-treated with Soot]] which results in increased expression of TUBB4B mRNA (PMID 34911549)
- [Air Pollutants results in increased abundance of [Ozone co-treated with Soot]] which results in increased expression of TUBB5 mRNA (PMID 34911549)
- [Air Pollutants results in increased abundance of Ozone] which results in increased expression of TUBB5 mRNA (PMID 34911549)
- [Air Pollutants results in increased abundance of [Ozone co-treated with Soot]] which results in increased expression of TUBB6 mRNA (PMID 34911549)
- [Air Pollutants results in increased abundance of Ozone] which results in increased expression of TUBB6 mRNA (PMID 34911549)
- [Air Pollutants results in increased abundance of [Ozone co-treated with Soot]] which results in increased expression of TUBD1 mRNA (PMID 34911549)
- [Air Pollutants results in increased abundance of Ozone] which results in increased expression of TUBD1 mRNA (PMID 34911549)
- [Air Pollutants results in increased abundance of Particulate Matter] which results in increased expression of TUBD1 mRNA (PMID 29883952)
- [Air Pollutants results in increased abundance of [Ozone co-treated with Soot]] which results in increased expression of TUBE1 mRNA (PMID 34911549)
- [Air Pollutants results in increased abundance of [Ozone co-treated with Soot]] which results in increased expression of TUBG1 mRNA (PMID 34911549)
- [Air Pollutants results in increased abundance of Ozone] which results in increased expression of TUBG1 mRNA (PMID 34911549)
- [Air Pollutants results in increased abundance of Particulate Matter] which results in increased expression of TUBGCP2 mRNA (PMID 32579111)
- [Air Pollutants results in increased abundance of Ozone] which results in decreased expression of TUBGCP6 mRNA (PMID 27106289)
- [Air Pollutants results in increased abundance of Particulate Matter] which results in increased expression of TUBGCP6 mRNA (PMID 32579111)
- [Air Pollutants results in increased abundance of Particulate Matter] which results in decreased expression of TUSC5 mRNA (PMID 29883952)
- [Air Pollutants results in increased abundance of Ozone] which results in increased expression of TVP23A mRNA (PMID 34911549)
- [Air Pollutants results in increased abundance of Particulate Matter] which results in increased expression of TVP23B mRNA (PMID 32579111)
- [Air Pollutants results in increased abundance of Particulate Matter] which results in increased expression of TVP23BOS mRNA (PMID 29883952)
- [Air Pollutants results in increased abundance of Particulate Matter] which results in increased expression of TWF1 mRNA (PMID 32579111)
- [Air Pollutants results in increased abundance of Particulate Matter] which results in decreased expression of TWIST1 mRNA (PMID 29883952)
- [Air Pollutants results in increased abundance of Particulate Matter] which results in increased expression of TXLNA mRNA (PMID 32579111)
- [Air Pollutants results in increased abundance of Ozone] which results in decreased expression of TXLNB mRNA (PMID 34911549)
- [Air Pollutants results in increased abundance of [Ozone co-treated with Soot]] which results in increased expression of TXN1 mRNA (PMID 34911549)
- [Air Pollutants results in increased abundance of Ozone] which results in increased expression of TXN1 mRNA (PMID 34911549)
- [Air Pollutants results in increased abundance of Soot] which results in increased expression of TXN1 mRNA (PMID 34911549)
- [Air Pollutants results in increased abundance of Particulate Matter] which results in increased expression of TXNDC11 mRNA (PMID 32579111)
- [Air Pollutants results in increased abundance of Particulate Matter] which results in increased expression of TXNDC17 mRNA (PMID 32579111)
- [Air Pollutants results in increased abundance of [Ozone co-treated with Soot]] which results in decreased expression of TXNIP mRNA (PMID 34911549)
- [Air Pollutants results in increased abundance of Ozone] which results in decreased expression of TXNIP mRNA (PMID 27106289, 34911549)
- [Air Pollutants results in increased abundance of Ozone] which results in increased expression of TXNRD1 mRNA (PMID 34911549)
- [Air Pollutants results in increased abundance of Particulate Matter] which results in increased expression of TXNRD1 mRNA (PMID 36008994)
- [Air Pollutants results in increased abundance of [Ozone co-treated with Soot]] which results in increased expression of TYMS mRNA (PMID 34911549)
- [Air Pollutants results in increased abundance of Ozone] which results in increased expression of TYMS mRNA (PMID 34911549)
- [Air Pollutants results in increased abundance of Particulate Matter] which results in increased expression of U2AF1 mRNA (PMID 29883952)
- [Air Pollutants results in increased abundance of [Ozone co-treated with Soot]] which results in increased expression of UAP1L1 mRNA (PMID 34911549)
- [Air Pollutants results in increased abundance of Particulate Matter] which results in increased expression of UBA1 mRNA (PMID 32579111)
- [Air Pollutants results in increased abundance of Soot] which results in decreased expression of UBAC1 mRNA (PMID 34911549)
- [Air Pollutants results in increased abundance of Particulate Matter] which results in increased expression of UBAP2 mRNA (PMID 32579111)
- [Air Pollutants results in increased abundance of Particulate Matter] which results in increased expression of UBAP2L mRNA (PMID 32579111)
- [Air Pollutants results in increased abundance of Particulate Matter] which results in increased expression of UBE2A mRNA (PMID 32579111)
- [Air Pollutants results in increased abundance of [Ozone co-treated with Soot]] which results in increased expression of UBE2C mRNA (PMID 34911549)
- [Air Pollutants results in increased abundance of Ozone] which results in increased expression of UBE2C mRNA (PMID 27106289, 34911549)
- [Air Pollutants results in increased abundance of Particulate Matter] which results in decreased expression of UBE2C mRNA (PMID 36008994)
- [Air Pollutants results in increased abundance of Particulate Matter] which results in increased expression of UBE2D2A mRNA (PMID 32579111)
- [Air Pollutants results in increased abundance of [Ozone co-treated with Soot]] which results in increased expression of UBE2D2B mRNA (PMID 34911549)
- [Air Pollutants results in increased abundance of Particulate Matter] which results in increased expression of UBE2D3 mRNA (PMID 32579111)
- [Air Pollutants results in increased abundance of Ozone] which results in decreased expression of UBE2E2 mRNA (PMID 27106289)
- [Air Pollutants results in increased abundance of [Ozone co-treated with Soot]] which results in decreased expression of UBE2L6 mRNA (PMID 34911549)
- [Air Pollutants results in increased abundance of Ozone] which results in decreased expression of UBE2L6 mRNA (PMID 34911549)
- [Air Pollutants results in increased abundance of [Ozone co-treated with Soot]] which results in decreased expression of UBE2O mRNA (PMID 34911549)
- [Air Pollutants results in increased abundance of Particulate Matter] which results in increased expression of UBE2O mRNA (PMID 32579111)
- [Air Pollutants results in increased abundance of Soot] which results in increased expression of UBE2O mRNA (PMID 34911549)
- [Air Pollutants results in increased abundance of [Ozone co-treated with Soot]] which results in increased expression of UBE2S mRNA (PMID 34911549)
- [Air Pollutants results in increased abundance of [Ozone co-treated with Soot]] which results in increased expression of UBE2T mRNA (PMID 34911549)
- [Air Pollutants results in increased abundance of Ozone] which results in increased expression of UBE2T mRNA (PMID 24381131, 34911549)
- [Air Pollutants results in increased abundance of Particulate Matter] which results in decreased expression of UBE2T mRNA (PMID 36008994)
- [Air Pollutants results in increased abundance of [Ozone co-treated with Soot]] which results in increased expression of UBE2U mRNA (PMID 34911549)
- [Air Pollutants results in increased abundance of Particulate Matter] which results in increased expression of UBE2V2 mRNA (PMID 32579111)
- [Air Pollutants results in increased abundance of [Ozone co-treated with Soot]] which results in increased expression of UBE3A mRNA (PMID 34911549)
- [Air Pollutants results in increased abundance of Soot] which results in increased expression of UBE3A mRNA (PMID 34911549)
- [Air Pollutants results in increased abundance of Ozone] which results in increased expression of UBE3B mRNA (PMID 34911549)
- [Air Pollutants results in increased abundance of Particulate Matter] which results in increased expression of UBE3B mRNA (PMID 32579111)
- [Air Pollutants results in increased abundance of Particulate Matter] which results in increased expression of UBLCP1 mRNA (PMID 32579111)
- [Air Pollutants results in increased abundance of Ozone] which results in decreased expression of UBN2 mRNA (PMID 34911549)
- [Air Pollutants results in increased abundance of Particulate Matter] which results in increased expression of UBOX5 mRNA (PMID 32579111)
- [Air Pollutants results in increased abundance of [Ozone co-treated with Soot]] which results in decreased expression of UBR1 mRNA (PMID 34911549)
- [Air Pollutants results in increased abundance of [Ozone co-treated with Soot]] which results in increased expression of UCHL1 mRNA (PMID 34911549)
- [Air Pollutants results in increased abundance of Ozone] which results in increased expression of UCHL1 mRNA (PMID 34911549)
- [Air Pollutants results in increased abundance of [Ozone co-treated with Soot]] which results in increased expression of UCHL3 mRNA (PMID 34911549)
- [Air Pollutants results in increased abundance of Ozone] which results in increased expression of UCHL3 mRNA (PMID 34911549)
- [Air Pollutants results in increased abundance of [Ozone co-treated with Soot]] which results in increased expression of UCHL5 mRNA (PMID 34911549)
- [Air Pollutants results in increased abundance of Ozone] which results in decreased expression of UCHL5 mRNA (PMID 34911549)
- [Air Pollutants results in increased abundance of Particulate Matter] which results in decreased expression of UCK1 mRNA (PMID 29883952)
- [Air Pollutants results in increased abundance of [Ozone co-treated with Soot]] which results in increased expression of UCK2 mRNA (PMID 34911549)
- [Air Pollutants results in increased abundance of Ozone] which results in increased expression of UCK2 mRNA (PMID 34911549)
- [Air Pollutants results in increased abundance of Particulate Matter] which results in increased expression of UCK2 mRNA (PMID 34356074)
- [Air Pollutants results in increased abundance of [Ozone co-treated with Soot]] which results in decreased expression of UCP1 mRNA (PMID 34911549)
- [Air Pollutants results in increased abundance of Ozone] which results in decreased expression of UCP1 mRNA (PMID 34911549)
- [Air Pollutants results in increased abundance of Particulate Matter] which results in decreased expression of UCP1 mRNA (PMID 33241196, 34327871)
- [Air Pollutants results in increased abundance of Particulate Matter] which results in decreased expression of UCP1 protein (PMID 24886175, 33241196)
- [Air Pollutants results in increased abundance of [Ozone co-treated with Soot]] which results in decreased expression of UCP3 mRNA (PMID 34911549)
- [Air Pollutants results in increased abundance of Ozone] which results in decreased expression of UCP3 mRNA (PMID 34911549)
- [Air Pollutants results in increased abundance of Particulate Matter] which results in increased expression of UGCG mRNA (PMID 36858098)
- [Air Pollutants results in increased abundance of Particulate Matter] which results in increased expression of UGP2 mRNA (PMID 32579111)
- [Air Pollutants results in increased abundance of Ozone] which results in decreased expression of UGT1A6B mRNA (PMID 34911549)
- [Air Pollutants results in increased abundance of Particulate Matter] which results in decreased expression of UGT2B5 mRNA (PMID 36068749)
- [Air Pollutants results in increased abundance of [Ozone co-treated with Soot]] which results in increased expression of UHRF1 mRNA (PMID 34911549)
- [Air Pollutants results in increased abundance of Ozone] which results in increased expression of UHRF1 mRNA (PMID 27106289, 34911549)
- [Air Pollutants results in increased abundance of Particulate Matter] which results in decreased expression of UHRF1 mRNA (PMID 36008994)
- [Air Pollutants results in increased abundance of Particulate Matter] which results in increased expression of ULK1 mRNA (PMID 32579111)
- [Air Pollutants results in increased abundance of Particulate Matter] which results in increased expression of ULK3 mRNA (PMID 32579111)
- [Air Pollutants results in increased abundance of [Ozone co-treated with Soot]] which results in increased expression of UMPS mRNA (PMID 34911549)
- [Air Pollutants results in increased abundance of Ozone] which results in increased expression of UMPS mRNA (PMID 34911549)
- [Air Pollutants results in increased abundance of Particulate Matter] which results in increased expression of UNC13A mRNA (PMID 32579111)
- [Air Pollutants results in increased abundance of Particulate Matter] which results in increased expression of UNC13B mRNA (PMID 32579111)
- [Air Pollutants results in increased abundance of [Ozone co-treated with Soot]] which results in decreased expression of UNC45B mRNA (PMID 34911549)
- [Air Pollutants results in increased abundance of Ozone] which results in decreased expression of UNC45B mRNA (PMID 34911549)
- [Air Pollutants results in increased abundance of Particulate Matter] which results in decreased expression of UNC45BOS mRNA (PMID 29883952)
- [Air Pollutants results in increased abundance of Particulate Matter] which results in increased expression of UNC5A mRNA (PMID 32579111)
- [Air Pollutants results in increased abundance of [Ozone co-treated with Soot]] which results in decreased expression of UNC5C mRNA (PMID 34911549)
- [Air Pollutants results in increased abundance of Particulate Matter] which results in increased expression of UNC5C mRNA (PMID 30682754)
- [Air Pollutants results in increased abundance of [Ozone co-treated with Soot]] which results in decreased expression of UNC5D mRNA (PMID 34911549)
- [Air Pollutants results in increased abundance of [Ozone co-treated with Soot]] which results in increased expression of UNG mRNA (PMID 34911549)
- [Air Pollutants results in increased abundance of Ozone] which results in increased expression of UNG mRNA (PMID 27106289, 34911549)
- [Air Pollutants results in increased abundance of Particulate Matter] which results in decreased expression of UNG mRNA (PMID 32780721)
- [Air Pollutants results in increased abundance of [Ozone co-treated with Soot]] which results in decreased expression of UNKL mRNA (PMID 34911549)
- [Air Pollutants results in increased abundance of Ozone] which results in increased expression of UPF1 mRNA (PMID 34911549)
- [Air Pollutants results in increased abundance of Particulate Matter] which results in increased expression of UPF1 mRNA (PMID 32579111)
- [Air Pollutants results in increased abundance of Ozone] which results in decreased expression of UPK1A mRNA (PMID 27106289)
- [Air Pollutants results in increased abundance of [Ozone co-treated with Soot]] which results in decreased expression of UPK1B mRNA (PMID 34911549)
- [Air Pollutants results in increased abundance of Ozone] which results in decreased expression of UPK1B mRNA (PMID 27106289, 34911549)
- [Air Pollutants results in increased abundance of Ozone] which results in decreased expression of UPK2 mRNA (PMID 34911549)
- [Air Pollutants results in increased abundance of Ozone] which results in decreased expression of UPK3A mRNA (PMID 27106289)
- [Air Pollutants results in increased abundance of Particulate Matter] which results in decreased expression of UPP1 mRNA (PMID 29883952)
- [Air Pollutants results in increased abundance of Particulate Matter] which results in increased expression of UPP2 mRNA (PMID 29883952)
- [Air Pollutants results in increased abundance of Ozone] which results in increased expression of UPRT mRNA (PMID 34911549)
- [Air Pollutants results in increased abundance of [Ozone co-treated with Soot]] which results in decreased expression of UQCC5 mRNA (PMID 34911549)
- [Air Pollutants results in increased abundance of Ozone] which results in decreased expression of UQCC5 mRNA (PMID 34911549)
- [Air Pollutants results in increased abundance of Particulate Matter] which results in increased expression of UQCRB mRNA (PMID 32579111)
- [Air Pollutants results in increased abundance of Ozone] which results in increased expression of UQCRC2 protein (PMID 34911549)
- [Air Pollutants results in increased abundance of Particulate Matter] which results in increased expression of UQCRC2 mRNA (PMID 32579111)
- [Air Pollutants results in increased abundance of Soot] inhibits the reaction [[Air Pollutants results in increased abundance of Ozone] which results in increased expression of UQCRC2 protein] (PMID 34911549)
- [Air Pollutants results in increased abundance of [Ozone co-treated with Soot]] which results in increased expression of UQCRQ mRNA (PMID 34911549)
- [Air Pollutants results in increased abundance of Particulate Matter] which results in increased expression of URB1 mRNA (PMID 32579111)
- [Air Pollutants results in increased abundance of [Ozone co-treated with Soot]] which results in decreased expression of USHBP1 mRNA (PMID 34911549)
- [Air Pollutants results in increased abundance of [Ozone co-treated with Soot]] which results in decreased expression of USP11 mRNA (PMID 34911549)
- [Air Pollutants results in increased abundance of Particulate Matter] which results in increased expression of USP13 mRNA (PMID 32579111)
- [Air Pollutants results in increased abundance of Particulate Matter] which results in increased expression of USP18 mRNA (PMID 36008994)
- [Air Pollutants results in increased abundance of Particulate Matter] which results in increased expression of USP19 mRNA (PMID 32579111)
- [Air Pollutants results in increased abundance of Particulate Matter] which results in increased expression of USP2 mRNA (PMID 32579111, 33241196)
- [Air Pollutants results in increased abundance of Particulate Matter] which results in increased expression of USP24 mRNA (PMID 32579111)
- [Air Pollutants results in increased abundance of Particulate Matter] which results in increased expression of USP35 mRNA (PMID 32579111)
- [Air Pollutants results in increased abundance of Particulate Matter] which results in increased expression of USP36 mRNA (PMID 32579111)
- [Air Pollutants results in increased abundance of [Ozone co-treated with Soot]] which results in increased expression of USP43 mRNA (PMID 34911549)
- [Air Pollutants results in increased abundance of Particulate Matter] which results in decreased expression of USP46 mRNA (PMID 29883952)
- [Air Pollutants results in increased abundance of Particulate Matter] which results in increased expression of USP48 mRNA (PMID 32579111)
- [Air Pollutants results in increased abundance of [Ozone co-treated with Soot]] which results in increased expression of USP49 mRNA (PMID 34911549)
- [Air Pollutants results in increased abundance of Ozone] which results in increased expression of USP49 mRNA (PMID 34911549)
- [Air Pollutants results in increased abundance of Particulate Matter] which results in increased expression of USP49 mRNA (PMID 32579111)
- [Air Pollutants results in increased abundance of Particulate Matter] which results in decreased expression of UST mRNA (PMID 29883952)
- [Air Pollutants results in increased abundance of Soot] which results in decreased expression of UTP23 mRNA (PMID 34911549)
- [Air Pollutants results in increased abundance of Particulate Matter] which results in increased expression of UTP3 mRNA (PMID 32579111)
- [Air Pollutants results in increased abundance of Particulate Matter] which results in decreased expression of UTY mRNA (PMID 39002939)
- [Air Pollutants results in increased abundance of [Ozone co-treated with Soot]] which affects the expression of UVSSA mRNA (PMID 34911549)
- [Air Pollutants results in increased abundance of Ozone] which results in increased expression of UVSSA mRNA (PMID 34911549)
- [Air Pollutants results in increased abundance of Soot] which results in increased expression of UVSSA mRNA (PMID 34911549)
- [Air Pollutants results in increased abundance of [Ozone co-treated with Soot]] which results in increased expression of UXS1 mRNA (PMID 34911549)
- [Air Pollutants results in increased abundance of Ozone] which results in increased expression of UXS1 mRNA (PMID 34911549)
- [Air Pollutants results in increased abundance of Particulate Matter] which results in increased expression of VAC14 mRNA (PMID 32579111)
- [Air Pollutants results in increased abundance of [Ozone co-treated with Soot]] which results in decreased expression of VAMP2 mRNA (PMID 34911549)
- [Air Pollutants results in increased abundance of Ozone] which results in decreased expression of VAMP2 mRNA (PMID 34911549)
- [Air Pollutants results in increased abundance of Particulate Matter] which results in increased expression of VAMP3 mRNA (PMID 32579111)
- [Air Pollutants results in increased abundance of Ozone] which results in increased expression of VAPB mRNA (PMID 34911549)
- [Air Pollutants results in increased abundance of Particulate Matter] which results in increased expression of VARS1 mRNA (PMID 32579111)
- [Air Pollutants results in increased abundance of Particulate Matter] which results in increased expression of VARS2 mRNA (PMID 32579111)
- [Air Pollutants results in increased abundance of [Ozone co-treated with Soot]] which results in decreased expression of VAV3 mRNA (PMID 34911549)
- [Air Pollutants results in increased abundance of Particulate Matter] which results in increased expression of VCAM1 mRNA (PMID 30682754)
- [Air Pollutants results in increased abundance of [Ozone co-treated with Soot]] which results in increased expression of VCAN mRNA (PMID 34911549)
- [Air Pollutants results in increased abundance of Ozone] which results in increased expression of VCAN mRNA (PMID 27106289, 34911549)
- [Air Pollutants results in increased abundance of Soot] which results in increased expression of VCAN mRNA (PMID 34911549)
- [Air Pollutants results in increased abundance of [Ozone co-treated with Soot]] which results in increased expression of VCF2 mRNA (PMID 34911549)
- [Air Pollutants results in increased abundance of Particulate Matter] which results in increased expression of VCF2 mRNA (PMID 29883952)
- [Air Pollutants results in increased abundance of Particulate Matter] which results in increased expression of VDR mRNA (PMID 34327871)
- [Air Pollutants results in increased abundance of [Ozone co-treated with Soot]] which results in decreased expression of VEGFA mRNA (PMID 34911549)
- [Air Pollutants results in increased abundance of Particulate Matter] which results in decreased expression of VEGFC mRNA (PMID 32579111)
- [Air Pollutants results in increased abundance of [Ozone co-treated with Soot]] which results in decreased expression of VEGFD mRNA (PMID 34911549)
- [Air Pollutants results in increased abundance of Ozone] which results in decreased expression of VEGFD mRNA (PMID 34911549)
- [Air Pollutants results in increased abundance of Particulate Matter] which results in increased expression of VEGFD mRNA (PMID 32579111)
